Reaction: H2O + Phe-Pro-Ala <-> Phenylalanine + Pro-Ala (SABIO-RK)

Ashbya gossypii: Xaa-Pro aminopeptidase (EC 3.4.11.9), AGOS_ACL028W (Q75CD7). Source: Structure of the human aminopeptidase XPNPEP3 and comparison of its in vitro activity with Icp55 orthologs: Insights into diverse cellular processes (PMID 28476889).
  H2O + Phe-Pro-Ala => Pro-Ala + Phenylalanine; cofactor Mn2+; rate law Michaelis-Menten; recombinant; 55 °C; Km(Phe-Pro-Ala) 0.00257 ± 0.00018 M, concentration(Phe-Pro-Ala) 0.002 to 0.005 M, concentration(Mn2+) 0.001 M, kcat 82.01 ± 2.62 s^-1
Gibberella zeae: Xaa-Pro aminopeptidase (EC 3.4.11.9), FGRAMPH1_01T27409 (I1RY72). Source: Structure of the human aminopeptidase XPNPEP3 and comparison of its in vitro activity with Icp55 orthologs: Insights into diverse cellular processes (PMID 28476889).
  Phe-Pro-Ala + H2O => Phenylalanine + Pro-Ala; cofactor Mn2+; rate law Michaelis-Menten; recombinant; 55 °C; concentration(Phe-Pro-Ala) 0.002 to 0.005 M, kcat 218.4 ± 11.4 s^-1, Km(Phe-Pro-Ala) 0.00333 ± 0.00034 M, concentration(Mn2+) 0.001 M
Homo sapiens: Xaa-Pro aminopeptidase (EC 3.4.11.9), XPNPEP3 (Q9NQH7). Source: Structure of the human aminopeptidase XPNPEP3 and comparison of its in vitro activity with Icp55 orthologs: Insights into diverse cellular processes (PMID 28476889).
  H2O + Phe-Pro-Ala => Pro-Ala + Phenylalanine; cofactor Mn2+; rate law Michaelis-Menten; recombinant; 55 °C; kcat 322 ± 11 s^-1, Km(Phe-Pro-Ala) 0.00306 ± 0.00055 M, concentration(Mn2+) 0.001 M, concentration(Phe-Pro-Ala) 0.002 to 0.005 M